Organism: Escherichia coli O81 (strain ED1a)

Sub-pathway: glutathione from L-cysteine and L-glutamate
Step 1 of 2: Glutamate--cysteine ligase, gene gshA (ECED1_3142), UniProt B7MYJ3, EC 6.3.2.2
  L-cysteine + L-glutamate + ATP = gamma-L-glutamyl-L-cysteine + ADP + phosphate + H(+) [RHEA:13285]
  Evidence for the pathway: by sequence model

Pathway: glutathione biosynthesis (sulfur metabolism) in Escherichia coli O81 (strain ED1a).
